Pathway: L-leucine biosynthesis
Organism: Chelativorans sp. (strain BNC1)

Class: Amino-acid biosynthesis

Sub-pathway: L-leucine from 3-methyl-2-oxobutanoate
Step 2 of 4: 3-isopropylmalate dehydratase large subunit, gene leuC (Meso_3448), UniProt Q11CQ6, EC 4.2.1.33
  (2R,3S)-3-isopropylmalate = (2S)-2-isopropylmalate [RHEA:32287]
  Cofactors: [4Fe-4S] cluster
  Evidence for the pathway: by sequence model
